One subsystem of plata_orig_xml (BioModels MODEL2408040005), a genome-scale metabolic model of an unnamed organism: 8 reactions and 10 genes.

reaction | equation | compartment | EC | gene rule | PMID
hydroxymethylpyrimidine kinase | 4 Amino 5 hydroxymethyl 2 methylpyrimidine + ATP => 4 Amino 2 methyl 5 phosphomethylpyrimidine + ADP + H | cytoplasm | 2.7.1.49 | PFE1030c | -
phosphomethylpyrimidine kinase | 4 Amino 2 methyl 5 phosphomethylpyrimidine + ATP => 2 Methyl 4 amino 5 hydroxymethylpyrimidine diphosphate + ADP | cytoplasm | 2.7.4.7 | PFE1030c | -
thiamine-phosphate diphosphorylase | 2 Methyl 4 amino 5 hydroxymethylpyrimidine diphosphate + 4 Methyl 5 2 phosphoethyl thiazole + H => Diphosphate + Thiamin_monophosphate | cytoplasm | 2.5.1.3 | PFF0680c | -
thiamine-phosphate kinase | ATP + Thiamin_monophosphate => ADP + Thiamine_diphosphate | cytoplasm | 2.7.4.16 | - | -
thiamine diphosphokinase | ATP + Thiamin => AMP + H + Thiamine_diphosphate | cytoplasm | 2.7.6.2 | PFI1195c | -
THZPSN_mt | L_Cysteine + 1 deoxy D xylulose 5 phosphate + L_Tyrosine => 4 Hydroxy benzyl alcohol + 4 Methyl 5 2 hydroxyethyl thiazole + L_Alanine + CO2 | mitochondria | 2.8.1.7 | ((MAL7P1_150) or (PF07_0068)) and ((PF13_0182) or (PF13_0344)) | -
Hydroxyethylthiazole kinase | 4 Methyl 5 2 hydroxyethyl thiazole + ATP => 4 Methyl 5 2 phosphoethyl thiazole + ADP + H | cytoplasm | 2.7.1.50 | (PFF1335c) or (PFL1920c) or (PF11_0453) | -
THZPSN_mt2 | L_Cysteine + 1 deoxy D xylulose 5 phosphate + Glycine => 4 Hydroxy benzyl alcohol + 4 Methyl 5 2 hydroxyethyl thiazole + L_Alanine + CO2 | mitochondria | 2.8.1.7 | ((MAL7P1_150) or (PF07_0068)) and ((PF13_0182) or (PF13_0344)) | -

Subsystem: Cofactors ThiamineMetabolism